NGFR: innate immunity interactions
Curated in InnateDB. Organism: Homo sapiens.

- Complex of 3 interactors (physical association). anti tag coimmunoprecipitation, kidney cell line, PMID 11244088
- Complex of 3 interactors (physical association). coimmunoprecipitation, adrenal medulla cell, pheochromocytoma cell line, PMID 14684752
- NGFR physically interacts with TRAF6 (physical interaction). anti tag coimmunoprecipitation, kidney cell line, PMID 11244088; pull down, PMID 14960584